Complex: bZIP transcription factor complex, BACH2-MAFB
Organism: Homo sapiens
Complex Portal accession: CPX-2479
Assembly: Heterodimer

Transcription factor complex which binds to a specific DNA consensus sequence to regulate transcription. The DNA recognition sequence depends on the composition of the bZIP dimer with the complex either binding to the preferred region of one of the partners or to a novel bZIP cognate site. Acts as a transcriptional repressor binding to the MARE (Maf recognition element) site in gene promoters during specific stages of B-cell development and in neuronal cells.

Properties: Dimerization is mediated by the basic leucine-zipper (bZIP) 60-80 amino acid domain, consisting of a highly conserved DNA binding basic region and a more diversified leucine zipper dimerization region. The latter domain adopts an alpha helical structure where leucine, or leucine-like, side chains line up on the same side of the helix and interact with the alpha helix of the leucine zipper of the other family member to enable dimer formation. DNA binding specificity appears to be linked to low-affinity binding sites which guide transcription factors to their cognate target sites.

Gene Ontology: negative regulation of transcription by RNA polymerase II (GO:0000122); RNA polymerase II transcription regulatory region sequence-specific DNA binding (GO:0000977); DNA-binding transcription repressor activity, RNA polymerase II-specific (GO:0001227); nucleus (GO:0005634); RNA polymerase II transcription regulator complex (GO:0090575)

Components:
BACH2 (Transcription regulator protein BACH2, UniProt Q9BYV9), 1 copy
MAFB (Transcription factor MafB, UniProt Q9Y5Q3), 1 copy

Evidence: biological system reconstruction evidence based on paralogy evidence used in manual assertion (ECO:0005546)
References: PMID 23661758, PMID 27052415, PMID 28186491